Gene cluster studied by experiment.
Organism: Polaribacter sp. Hel1_33_49
Genome: JPDI01000001.1, 2291648-2313366
Loci: PHEL49_2075-PHEL49_2085
Evidence: mass spectrometry, target decoy database analysis
PMID: 25478683

Genes in order:

PHEL49_2075, 1-1512 (-): transporter, TC 2.A.2.5.1
PHEL49_2076, 1543-2964 (-): CAZyme, GH30_1
PHEL49_2077, 3050-4333 (-): CAZyme, GH17
PHEL49_2078, 4380-6113 (-): CAZyme, GH3
PHEL49_2079, 6188-9643 (-): CAZyme, GH149
PHEL49_2080, 9904-10740 (-): CAZyme, GH16_3
PHEL49_2081, 10764-12185 (-): conserved hypothetical protein, CBM23 and CBM8 domain protein
PHEL49_2082, 12193-15339 (-): glycoside hydrolase, GHnc family
PHEL49_2083, 15732-17120 (-): hypothetical protein
PHEL49_2084, 17133-18689 (-): transporter, TC 8.A.46.3.2
PHEL49_2085, 18696-21719 (-): transporter, TC 1.B.14.6.1

Together, these records describe beta-glucan degradation locus of Polaribacter sp. Hel1_33_49 (PUL0220).